2,3,4,7,8-pentachlorodibenzofuran
Neogale vison, Comparative Toxicogenomics Database, MeSH C038890

2,3,4,7,8-pentachlorodibenzofuran results in increased expression of mRNA:
- CYP1A1, CYP1A2 (PMID 19041884)
